(9Z)-pentadecenoyl-CoA + 2 Fe(II)-[cytochrome b5] + O2 + 2 H(+) = (9Z,12Z)-pentadecadienoyl-CoA + 2 Fe(III)-[cytochrome b5] + 2 H2O
Rhea reaction RHEA:42192

Participants:
- (9Z)-pentadecenoyl-CoA [(9Z)-pentadecenoyl-CoA(4−)]: CHEBI:74310; formula C36H58N7O17P3S, charge -4; SMILES CCCCC/C=C\CCCCCCCC(=O)SCCNC(=O)CCNC(=O)[C@H](O)C(C)(C)COP(=O)([O-])OP(=O)([O-])OC[C@H]1O[C@@H](n2cnc3c(N)ncnc32)[C@H](O)[C@@H]1OP(=O)([O-])[O-]
- O2 [dioxygen]: CHEBI:15379; formula O2, charge 0; SMILES O=O
- 2 x Fe(II)-[cytochrome b5]: GENERIC:10438; reactive part Fe(2+) (CHEBI:29033)
- 2 x H(+) [hydron]: CHEBI:15378; formula H, charge 1; SMILES [H+]
- (9Z,12Z)-pentadecadienoyl-CoA [(9Z,12Z)-pentadecadienoyl-CoA(4−)]: CHEBI:78684; formula C36H56N7O17P3S, charge -4; SMILES CC/C=C\C/C=C\CCCCCCCC(=O)SCCNC(=O)CCNC(=O)[C@H](O)C(C)(C)COP(=O)([O-])OP(=O)([O-])OC[C@H]1O[C@@H](n2cnc3c(N)ncnc32)[C@H](O)[C@@H]1OP(=O)([O-])[O-]
- 2 x Fe(III)-[cytochrome b5]: GENERIC:10439; reactive part Fe(3+) (CHEBI:29034)
- 2 x H2O [water]: CHEBI:15377; formula H2O, charge 0; SMILES O
Reaction SMILES (left to right): CCCCC/C=C\CCCCCCCC(=O)SCCNC(=O)CCNC(=O)[C@H](O)C(C)(C)COP(=O)([O-])OP(=O)([O-])OC[C@H]1O[C@@H](N2C=NC3=C2N=CN=C3N)[C@H](O)[C@@H]1OP(=O)([O-])[O-].[Fe+2].[Fe+2].O=O.[H+].[H+]>>CC/C=C\C/C=C\CCCCCCCC(=O)SCCNC(=O)CCNC(=O)[C@H](O)C(C)(C)COP(=O)([O-])OP(=O)([O-])OC[C@H]1O[C@@H](N2C=NC3=C2N=CN=C3N)[C@H](O)[C@@H]1OP(=O)([O-])[O-].[Fe+3].[Fe+3].[H]O[H].[H]O[H]
Status: approved, chemically balanced.

Enzymes curated in Swiss-Prot (2 proteins, 2 organisms):
- Arabidopsis thaliana (Mouse-ear cress): FAD2, Delta(12)-fatty-acid desaturase (P46313; physiological direction left-to-right; experimental; PMID:22041902)
- Caenorhabditis elegans: fat-2, Delta(12) fatty acid desaturase fat-2 (G5EGA5; physiological direction left-to-right; experimental; PMID:22041902)

Literature: PMID:22041902
